(-)-germacrene D synthase
KEGG ortholog K15803
Symbol: GERD
EC: 4.2.3.75

Reactions catalysed:
  trans,trans-Farnesyl diphosphate <=> (-)-Germacrene D + Diphosphate (R07648)

Pathways:
  Sesquiterpenoid and triterpenoid biosynthesis (map00909)

Functional classification:
  Enzymes > 4. Lyases > 4.2  Carbon-oxygen lyases > 4.2.3  Acting on phosphates > 4.2.3.75  (-)-germacrene D synthase

Cross-references:
  GO: 0052577

References:
  Lucker J et al. Vitis vinifera terpenoid cyclases: functional identification of two sesquiterpene synthase cDNAs encoding (+)-valencene synthase and (-)-germacrene D synthase and expression of mono- and sesquiterpene synthases in grapevine flowers and berries. Phytochemistry 65:2649-59 (2004) doi:10.1016/j.phytochem.2004.08.017
